A drug

Properties
- Formula: C8632H13326N2296O2701S58
- Exact mass: 194221.9788
- Mol weight: 194341.81
- Type: Bispecific antibody

Efficacy
- Antineoplastic

Diseases
- Diffuse large B-cell lymphoma, not otherwise specified
- Follicular lymphoma

Targets
- CD20
- CD3E

Pathways of the targets
- Hematopoietic cell lineage (hsa04640)

The drug described above: Glofitamab (USAN/INN)
KEGG drug D11833
Also called: Glofitamab (genetical recombination) (JAN); Glofitamab-gxbm; Columvi (TN)

Classification
- Anatomical Therapeutic Chemical (ATC) classification > L ANTINEOPLASTIC AND IMMUNOMODULATING AGENTS > L01 ANTINEOPLASTIC AGENTS > L01F MONOCLONAL ANTIBODIES AND ANTIBODY DRUG CONJUGATES > L01FX Other monoclonal antibodies and antibody drug conjugates > L01FX28 Glofitamab
- USP drug classification > Antineoplastics > Monoclonal Antibody/Antibody-Drug Conjugate > Anti-CD3/CD20 Antibodies > Glofitamab
- Target-based classification of drugs > Cell surface molecules and ligands > Other cell surface molecules > CD molecules > CD3E
- Target-based classification of drugs > Cell surface molecules and ligands > Other cell surface molecules > CD molecules > CD20
- New drug approvals in the USA [br08319.html] > New molecular entities and new therapeutic biological products
- New drug approvals in Europe [br08329.html] > European public assessment reports (EPAR) authorised medicine
- New drug approvals in the USA, Europe and Japan [br08328.html] > Approval dates by FDA, EMA and PMDA

Comment
- ATC code: L01FX28
- Product: D11833<US>

Cross-references
- CAS: 2229047-91-8
- PubChem: 433774508
